Thiamine diphosphate biosynthesis in Methylobacterium nodulans (strain LMG 21967 / CNCM I-2342 / ORS 2060)

Class: Cofactor biosynthesis

Member: Thiazole synthase, gene thiG (Mnod_7516), UniProt B8IPG1, EC 2.8.1.10
  [ThiS sulfur-carrier protein]-C-terminal-Gly-aminoethanethioate + 2-iminoacetate + 1-deoxy-D-xylulose 5-phosphate = [ThiS sulfur-carrier protein]-C-terminal Gly-Gly + 2-[(2R,5Z)-2-carboxy-4-methylthiazol-5(2H)-ylidene]ethyl phosphate + 2 H2O + H(+) [RHEA:26297]
  Location: Cytoplasm
  Evidence for the pathway: by sequence model
